Phosphatidylglycerol biosynthesis in Staphylococcus aureus (strain MSSA476)

Class: Phospholipid metabolism

Sub-pathway: phosphatidylglycerol from CDP-diacylglycerol
Step 1 of 2: CDP-diacylglycerol--glycerol-3-phosphate 3-phosphatidyltransferase, gene pgsA (SAS1217), UniProt Q6G9T0, EC 2.7.8.5
  a CDP-1,2-diacyl-sn-glycerol + sn-glycerol 3-phosphate = a 1,2-diacyl-sn-glycero-3-phospho-(1'-sn-glycero-3'-phosphate) + CMP + H(+) [RHEA:12593]
  Location: Cell membrane; Multi-pass membrane protein
  Function: This protein catalyzes the committed step to the synthesis of the acidic phospholipids.
